Brain thyroid hormone (T4/T3) decreased leads to Antagonism, Thyroid Receptor
Key event relationship 3654, AOP-Wiki
Upstream event: Brain thyroid hormone (T4/T3) decreased
Downstream event: Antagonism, Thyroid Receptor

Part of:
- Decreased thyroid hormone levels in the brain regulated via transport, metabolism and TR activation leading to decreased cognition and motor function (AOP 610)